PF 3845
Rattus norvegicus, Comparative Toxicogenomics Database, MeSH C557973

PF 3845 results in decreased activity of protein:
- Faah (PMID 29579222)

Effects on cell and tissue processes:
- PF 3845 results in decreased protein nitrosylation, in Hippocampus (PMID 29579222)
- PF 3845 results in decreased response to immobilization stress, in Hippocampus (PMID 29579222)
- PF 3845 results in decreased response to immobilization stress, in Plasma (PMID 29579222)
- [PF 3845 results in decreased response to immobilization stress] which results in decreased abundance of Blood Glucose, in Plasma (PMID 29579222)
- [PF 3845 results in decreased response to immobilization stress] which results in decreased expression of ADAM17 mRNA, in Hippocampus (PMID 29579222)
- [PF 3845 results in decreased response to immobilization stress] which results in decreased expression of IL1B mRNA, in Hippocampus (PMID 29579222)
- [PF 3845 results in decreased response to immobilization stress] which results in decreased expression of IL6 mRNA, in Hippocampus (PMID 29579222)
- [PF 3845 results in decreased response to immobilization stress] which results in decreased expression of NFKBIA mRNA, in Hippocampus (PMID 29579222)
- [PF 3845 results in decreased response to immobilization stress] which results in decreased expression of NOS2 mRNA, in Hippocampus (PMID 29579222)
- [PF 3845 results in decreased response to immobilization stress] which results in decreased expression of PPARG mRNA, in Hippocampus (PMID 29579222)
- [PF 3845 results in decreased response to immobilization stress] which results in decreased expression of PTGS2 mRNA, in Hippocampus (PMID 29579222)
- [PF 3845 results in decreased response to immobilization stress] which results in decreased expression of SLC39A14 mRNA, in Hippocampus (PMID 29579222)
- [PF 3845 results in decreased response to immobilization stress] which results in decreased secretion of Corticosterone, in Plasma (PMID 29579222)
- [PF 3845 results in decreased response to immobilization stress] which results in increased expression of TNF mRNA, in Hippocampus (PMID 29579222)
